imizoquins biosynthetic gene cluster (FunBGCs FBGC00190)

Organism: Aspergillus flavus NRRL 3357
Core enzymes: NRPS

Genes, in cluster order
- imqK (G4B84_010229; XP_041149766.1): transcription factor ImqK
- imqJ (G4B84_010230; XP_041149767.1): 2OG-Fe(II)-dependent dioxygenase ImqJ
- imqI (G4B84_010230; XP_041149767.1): major facilitator superfamily transporter ImqI
- imqH (G4B84_010231; XP_041149768.1): amino acid oxidase ImqH
- imqG (G4B84_010232; XP_041149769.1): methyltransferase ImqG
- imqF (G4B84_010233; XP_041149770.1): methyltransferase ImqF
- imqE (G4B84_010234; XP_041149771.1): 2OG-Fe(II)-dependent dioxygenase ImqE
- imqD (G4B84_010235; XP_041149772.1): major facilitator superfamily transporter ImqD
- imqC (G4B84_010236; XP_041149773.1): FAD-dependent monooxygenase ImqC
- imqB (G4B84_010237; XP_041149774.1): nonribosomal peptide synthetase ImqB

References: PMID 29182847, doi:10.1021/acschembio.7b00731